Equation: (2E,6E,10E)-geranylgeranyl diphosphate = cycloaraneosene + diphosphate
Left side:
- (2E,6E,10E)-geranylgeranyl diphosphate [2-trans,6-trans,10-trans-geranylgeranyl diphosphate(3−)]: CHEBI:58756; formula C20H33O7P2, charge -3; SMILES CC(C)=CCC/C(C)=C/CC/C(C)=C/CC/C(C)=C/COP(=O)([O-])OP(=O)([O-])[O-]
Right side:
- cycloaraneosene: CHEBI:138247; formula C20H32, charge 0; SMILES C=C1CCC2=C(C(C)C)CC[C@@]2(C)C[C@@H]2[C@H](C)CC[C@@H]12
- diphosphate [diphosphate(3−)]: CHEBI:33019; formula HO7P2, charge -3; SMILES O=P([O-])([O-])OP(=O)([O-])O
Reaction SMILES (left to right): CC(C)=CCC/C(C)=C/CC/C(C)=C/CC/C(C)=C/COP(=O)([O-])OP(=O)([O-])[O-]>>[H][C@@]12CC[C@@H](C)[C@@]1([H])C[C@]1(C)CC/C(C(C)C)=C\1CCC2=C.O=P([O-])([O-])OP(=O)([O-])O
Status: approved, chemically balanced.

Enzymes curated in Swiss-Prot (1 proteins, 1 organisms):
- Sordaria araneosa (Pleurage araneosa): sdnA (A0A1B4XBG5; physiological direction left-to-right; experimental; PMID:27072286)

Literature: PMID:23386483

Enzyme classification: EC 4.2.3.191, cycloaraneosene synthase
Cross-references: MetaCyc RXN-18981; KEGG R11858
Rhea entry RHEA:54520.
